Reaction: Acceptor + 21-Hydroxy-5beta-pregnane-3,11,20-trione <-> Reduced acceptor + 11-Dehydrocorticosterone (SABIO-RK)